Organism: Homo sapiens

Regulation collected from pathway and interaction resources:
E2F4 (Transcription factor E2F4) regulates transcription of [this gene product] [HTRIdb; PMID 17531812]
Binding partners, no direction known: STK16 [HuRI, IntAct; PMID 25416956, 29892012]

Intercellular roles and location: intracellular

Target: KCTD14
Identifier: Q9BQ13
Protein name: BTB/POZ domain-containing protein KCTD14